Receptor: Ceacam2
Organism: Mus musculus
Protein name: Cell adhesion molecule CEACAM2

Ligands in cell-cell communication lists:
Cd209e (CD209 antigen-like protein E): listed by LIANA mouse consensus
Ceacam1 (Cell adhesion molecule CEACAM1): listed by CellChatDB v2; CEACAM signalling; cell-cell contact; PMID 21982860
Ceacam2 (Cell adhesion molecule CEACAM2): listed by CellChatDB v2; CEACAM signalling; cell-cell contact; PMID 21982860
Sele (E-selectin): listed by LIANA mouse consensus